CDP-diacylglycerol biosynthesis II (MetaCyc pathway; reactions matched in BKMS-react)

- glycerol 2-dehydrogenase (NADP+) (EC 1.1.1.156) [Saccharomyces cerevisiae S288C GCY1]; indole-3-acetaldehyde reductase (NADPH) (EC 1.1.1.191); alcohol dehydrogenase (NADP+) (EC 1.1.1.2) [Homo sapiens AKR1A1, AKR7A3; Mus musculus Akr1a1; Saccharomyces cerevisiae S288C ADH6, ADH7, YPR1; Escherichia coli K-12 ahr, dkgA, dkgB, gpr, yahK, yeaE, yqhD]; aldose reductase (EC 1.1.1.21) [Homo sapiens AKR1B1; Mus musculus Akr1b7, Akr1b8, Akr1b1; Saccharomyces cerevisiae S288C GRE3]; sn-glycerol-1-phosphate dehydrogenase (EC 1.1.1.261) [Bacillus subtilis subsp. subtilis str. 168 egsA]; glucose-6-phosphate dehydrogenase (NADP+) (EC 1.1.1.49) [Homo sapiens G6PD; Mus musculus G6pdx, G6pd2; Saccharomyces cerevisiae S288C ZWF1; Escherichia coli K-12 zwf; Arabidopsis thaliana G6PD1, G6PD2, G6PD3, G6PD5, G6PD6; Bacillus subtilis subsp. subtilis str. 168 zwf]; glycerol-3-phosphate dehydrogenase (NAD+) (EC 1.1.1.8) [Homo sapiens GPD1L, GPD1; Mus musculus Gpd1l, Gpd1; Saccharomyces cerevisiae S288C GPD1, GPD2; Arabidopsis thaliana DHAPRD, GLY1, At3g07690, GPDHC1]; glycerol-3-phosphate dehydrogenase [NAD(P)+] (EC 1.1.1.94) [Escherichia coli K-12 gpsA; Bacillus subtilis subsp. subtilis str. 168 gpsA]; trans-1,2-dihydrobenzene-1,2-diol dehydrogenase (EC 1.3.1.20) [Homo sapiens AKR1C1, AKR1C2, DHDH; Mus musculus Dhdh]: sn-glycerol 1-phosphate + NADP+ = glycerone phosphate + NADPH + H+
   note: NAD+ (see R00842); see NADH (R05679); natural substrates
   ids: KEGG R00844,R05680; MetaCyc 1.1.1.261-RXN,GLYC3PDEHYDROGBIOSYN-RXN; SABIO-RK 1184,5276; BRENDA BR22612,BR29350
- alcohol dehydrogenase (EC 1.1.1.1) [Homo sapiens ADH1A, ADH1B, ADH1C, ADH6, ADH7, ADH5; Mus musculus Adh1, Adh7, Adh5; Saccharomyces cerevisiae S288C ADH1, ADH2, ADH3, ADH4, ADH5, SFA1; Escherichia coli K-12 yiaY, adhE, adhP, eutG, frmA; Arabidopsis thaliana ADH1, At1g22430, At1g22440, At1g32780, At1g64710, At4g22110, At5g24760, At5g42250, ADH2]; sn-glycerol-1-phosphate dehydrogenase (EC 1.1.1.261) [Bacillus subtilis subsp. subtilis str. 168 egsA]; glycerol-3-phosphate dehydrogenase (NAD+) (EC 1.1.1.8) [Homo sapiens GPD1L, GPD1; Mus musculus Gpd1l, Gpd1; Saccharomyces cerevisiae S288C GPD1, GPD2; Arabidopsis thaliana DHAPRD, GLY1, At3g07690, GPDHC1]; glycerol-3-phosphate dehydrogenase [NAD(P)+] (EC 1.1.1.94) [Escherichia coli K-12 gpsA; Bacillus subtilis subsp. subtilis str. 168 gpsA]; glycerol-3-phosphate dehydrogenase (EC 1.1.5.3) [Homo sapiens GPD2; Mus musculus Gpd2; Saccharomyces cerevisiae S288C GUT2; Escherichia coli K-12 glpA, glpB, glpD; Arabidopsis thaliana SDP6; Bacillus subtilis subsp. subtilis str. 168 glpD]: sn-glycerol 1-phosphate + NAD+ = glycerone phosphate + NADH + H+
   note: NADP+ (ec 1.1.1.94, see R00844); see R05680 (NADPH); natural substrates
   ids: KEGG R00842,R05679; MetaCyc 1.1.1.261-RXN_WOP,1.1.1.8-RXN,GLYC3PDEHYDROGBIOSYN-RXN_WOP; SABIO-RK 1183,5275; BRENDA BR22612_WOP,BR29339,BS373321
- phosphatidate cytidylyltransferase (EC 2.7.7.41) [Homo sapiens CDS1, CDS2, TAMM41; Mus musculus Cds1, Cds2, Tamm41; Saccharomyces cerevisiae S288C CDS1, TAM41; Escherichia coli K-12 cdsA, ynbB; Arabidopsis thaliana CDS1, CDS2, CDS3, CDS4, CDS5; Bacillus subtilis subsp. subtilis str. 168 cdsA]: CTP + phosphatidate = diphosphate + CDP-diacylglycerol
   note: natural substrates
   ids: KEGG R01799; MetaCyc CDPDIGLYSYN-RXN; SABIO-RK 336; BRENDA BR47885
- glycerol-3-phosphate 1-O-acyltransferase (EC 2.3.1.15) [Homo sapiens GPAM, GPAT2, GPAT3, GPAT4; Mus musculus Gpam, Gpat2, Gpat3, Gpat4; Saccharomyces cerevisiae S288C SCT1, GPT2; Escherichia coli K-12 plsB, plsY; Arabidopsis thaliana GPAT1, GPAT2, GPAT3, GPAT5, GPAT7, GPAT8, GPAT9, ATS1]: acyl-[acyl-carrier protein] + sn-glycerol 3-phosphate = acyl-carrier protein + 1-acyl-sn-glycerol 3-phosphate
   note: natural substrates, generic, protein
   ids: KEGG R09380; MetaCyc RXN-10462; BRENDA BS320527
- 1-acylglycerol-3-phosphate O-acyltransferase (EC 2.3.1.51) [Homo sapiens ABHD5, GPAT2, GPAT3, LCLAT1, MBOAT2, LPCAT1, LPCAT2, AGPAT1, AGPAT2, AGPAT3, AGPAT4, AGPAT5; Mus musculus Abhd5, Gpat2, Gpat3, Lclat1, Lpcat1, Lpcat2, Agpat1, Agpat2, Agpat3, Agpat4, Agpat5, Pnpla3; Saccharomyces cerevisiae S288C ALE1, ICT1, LOA1, SLC1; Escherichia coli K-12 plsC, yihG; Arabidopsis thaliana At4g24160, LPAT1, LPAT2, LPAT3, LPAT4, LPAT5, LPEAT1]: acyl-ACP + 1-acyl-sn-glycerol 3-phosphate = ACP + 1,2-diacyl-sn-glycerol 3-phosphate
   note: natural substrates, generic, protein
   ids: KEGG R09381; MetaCyc 1-ACYLGLYCEROL-3-P-ACYLTRANSFER-RXN; BRENDA BS321039
Gene names in square brackets are Swiss-Prot proteins with that EC number.